# NigR regulon

Organism: Streptococcus mutans UA159
Source: RegPrecise 3
Regulator type: Transcription factor
Regulation mode: repressor
Size: 6 genes in 1 operons
Method: comparative genomics reconstruction; positions are relative to the first gene's start codon

Regulated operons:
Operon nigB-nigC-nigD-nigA-nigE-nigR
  Sites: AATATGGAACGTTCCATGTA at -102 (score 5.8); GAAATTGAACGTTCAATATT at -37 (score 4.7)
  nigB (SMU.100): Nigerose-specific PTS system, EIIB component
  nigC (SMU.101): Nigerose-specific PTS system, EIIC component
  nigD (SMU.102): Nigerose-specific PTS system, EIID component
  nigA (SMU.103): Nigerose-specific PTS system, EIIA component
  nigE (SMU.104): Cytoplasmic alpha-glucosidase, family 31 of glycosyl hydrolase
  nigR (SMU.105): Nigerose utilization repressor, LacI family

Biological process: Nigerose utilization
Effector: Nigerose-6-phosphate
Regulator family: LacI
Regulator locus tag: SMU.105
Regulog: NigR - Streptococcaceae
